MNXR130031: alcohol dehydrogenase

Reaction: NADH (MNXM10) + norcamphor (MNXM163325) = S-(-)-trans-Bicyclo[2.2.1]heptanol (MNXM169028) + NAD(+) (MNXM8)
Not balanced or not checked.
Compounds:
- NADH (MNXM10; chebi:57945), C21H27N7O14P2, charge -2, SMILES NC(=O)C1=CN([C@@H]2O[C@H](COP(=O)([O-])OP(=O)([O-])OC[C@H]3O[C@@H](N4C=NC5=C4N=CN=C5N)[C@H](O)[C@@H]3O)[C@@H](O)[C@H]2O)C=CC1
- norcamphor (MNXM163325; chebi:232344), C7H10O, charge 0, SMILES O=C1CC2CCC1C2
- S-(-)-trans-Bicyclo[2.2.1]heptanol (MNXM169028; sabiorkM:25812)
- NAD(+) (MNXM8; chebi:57540), C21H26N7O14P2, charge -1, SMILES NC(=O)C1=CC=C[N+]([C@@H]2O[C@H](COP(=O)([O-])OP(=O)([O-])OC[C@H]3O[C@@H](N4C=NC5=C4N=CN=C5N)[C@H](O)[C@@H]3O)[C@@H](O)[C@H]2O)=C1
EC numbers: 1.1.1.1 (alcohol dehydrogenase)

The same reaction in each source database:
- SABIO-RK 10775: NAD+ + S-(-)-trans-Bicyclo[2.2.1]heptanol = NADH + H+ + Bicyclo[2.2.1]heptanone
